One subsystem of Curated model of A. baumannii ATCC 19606 (BioModels MODEL2406250008), a genome-scale metabolic model of Acinetobacter baumannii ATCC 19606 = CIP 70.34 = JCM 6841: 9 reactions and 14 genes.

- Thiamin diphosphate + Pyruvate -> 2-(alpha-Hydroxyethyl)thiamine diphosphate + CO2 in the cytoplasm. pyruvate:thiamin diphosphate acetaldehydetransferase (decarboxylating) (EC 1.2.4.1), encoded by PROKKA_02978 and PROKKA_02979.
- ADP + Orthophosphate + Succinyl-CoA <-> ATP + Succinate + CoA in the cytoplasm. Succinate:CoA ligase (ADP-forming) (EC 6.2.1.5), encoded by PROKKA_01888 and PROKKA_01889.
- Acetate + Succinyl-CoA <-> Acetyl-CoA + Succinate in the cytoplasm. succinyl-CoA:acetate CoA-transferase (EC 2.8.3.18), encoded by PROKKA_01414.
- Acetyl-CoA + H2O + Oxaloacetate -> CoA + Citrate in the cytoplasm. Acetyl-CoA:oxaloacetate C-acetyltransferase (thioester-hydrolysing) (EC 2.3.3.1), encoded by PROKKA_01880 or PROKKA_01030.
- Fumarate + H2O <-> (S)-Malate in the cytoplasm. (S)-malate hydro-lyase (fumarate-forming) (EC 4.2.1.2), encoded by PROKKA_02635 or PROKKA_00636.
- (S)-Malate + NAD+ <-> NADH + Oxaloacetate + H+ in the cytoplasm. (S)-malate:NAD+ oxidoreductase (EC 1.1.1.37, 1.1.1.299), encoded by PROKKA_01623.
- GTP + Oxaloacetate -> GDP + Phosphoenolpyruvate + CO2 in the cytoplasm. GTP:oxaloacetate carboxy-lyase (adding GTP;phosphoenolpyruvate-forming) (EC 4.1.1.32), encoded by PROKKA_01931.
- ITP + Oxaloacetate -> IDP + Phosphoenolpyruvate + CO2 in the cytoplasm. ITP:oxaloacetate carboxy-lyase (adding ITP; phosphoenolpyruvate-forming) (EC 4.1.1.32), encoded by PROKKA_01931.
- Enzyme N6-(dihydrolipoyl)lysine + NAD+ -> Enzyme N6-(lipoyl)lysine + NADH + H+ in the cytoplasm. enzyme N6-(dihydrolipoyl)lysine:NAD+ oxidoreductase (EC 1.8.1.4), encoded by PROKKA_01887 or PROKKA_01788 or PROKKA_02976.

Genes: PROKKA_02978, PROKKA_02979, PROKKA_01623, PROKKA_01880, PROKKA_01030, PROKKA_01888, PROKKA_01889, PROKKA_01931, PROKKA_02635, PROKKA_00636, PROKKA_01887, PROKKA_01788, PROKKA_02976, PROKKA_01414

Subsystem: Citrate cycle (TCA cycle)